Curated chemical-gene interactions, Comparative Toxicogenomics Database
Organism: organism not stated

Interactions in context:
- PTGS2 protein results in increased chemical synthesis of the compound (PMID 22430074)

Compound: Thromboxanes (MeSH D013931)
